Organism: Pseudomonas paraeruginosa PA7
EC: 2.6.1.87

Function:
Catalyzes the conversion of UDP-4-keto-arabinose (UDP-Ara4O) to UDP-4-amino-4-deoxy-L-arabinose (UDP-L-Ara4N). The modified arabinose is attached to lipid A and is required for resistance to polymyxin and cationic antimicrobial peptides.

Reactions catalysed:
UDP-β-L-threo-pentapyranos-4-ulose + L-Glutamic acid => Oxoglutaric acid + UDP-4-amino-4-deoxy-β-L-arabinopyranose

Enzyme or complex: UDP-L-Ara4O C-4" transaminase (UDP-4-amino-4-deoxy-L-arabinose--oxoglutarate aminotransferase, arnB, UniProt A6V1P2)